Reaction: 2 formaldehyde (MNXM1364673) + 2 CO2 (MNXM13) + H(+) (MNXM1) + 2 succinate (MNXM25) + Protein N6-methyl-L-lysine (MNXM741639) = 2 2-oxoglutarate (MNXM1368744) + 2 O2 (MNXM735438) + Protein N6,N6,N6-trimethyl-L-lysine (MNXM736898)
Mass and charge balanced.

The same reaction in each source database:
- KEGG: Protein N6,N6,N6-trimethyl-L-lysine + 2 2-Oxoglutarate + 2 Oxygen <=> Protein N6-methyl-L-lysine + 2 Succinate + 2 Formaldehyde + 2 CO2

Names: protein N6,N6,N6-trimethyl-L-lysine,2-oxoglutarate:oxygen oxidoreductase; [histone H3]-trimethyl-L-lysine(9) demethylase; [histone H3]-trimethyl-L-lysine(27) demethylase; [histone H3]-trimethyl-L-lysine(36) demethylase
EC numbers: 1.14.11.66 ([histone H3]-trimethyl-L-lysine(9) demethylase); 1.14.11.68 ([histone H3]-trimethyl-L-lysine(27) demethylase); 1.14.11.69 ([histone H3]-trimethyl-L-lysine(36) demethylase)
Source identifiers: KEGG R12459
MetaNetX MNXR163856
